TBCD (Homo sapiens): relations recorded in Comparative Toxicogenomics Database
Gene-to-gene relations here were derived automatically, often by joining two papers through a shared chemical. They need not mean that one gene acts on the other.

TBCD has its expression controlled by FGF2 [PMID 37664457]; INS [PMID 28628672]; TP53 [PMID 15016801].
TBCD has its state changed by OGA.
TBCD is affected by 2,4,6-tribromophenol [PMID 31675489]; 2,4-dibromophenyl 2,4,6-tribromophenyl ether [PMID 31675489]; 2-palmitoylglycerol [PMID 37199045]; 3,3',5,5'-tetrabromobisphenol A [PMID 31675489]; 3-isobutyl-1-methyl-7H-xanthine [PMID 28628672]; 4,4'-sulfonyldiphenol [PMID 31601247, 34186270]; 5-fluorouracil; Aflatoxin B2 alpha [PMID 30157460]; Arsenic [PMID 25304211]; CGP 52608 [PMID 28238834]; Enterolactone [PMID 19167446]; N(alpha)-methyl-L-tryptophan [PMID 31054353]; acrolein [PMID 32699268, 32845096]; acrylamide [PMID 32763439]; aflatoxin B1 [PMID 20106945, 30157460]; all-trans-retinoic acid [PMID 33167477]; alpha-pinene [PMID 32699268]; aristolochic acid A [PMID 33212167]; benzo[a]pyrene [PMID 20064835, 21715664, 27901495, 30157460]; benzo[e]pyrene [PMID 30157460]; bisphenol A [PMID 28628672, 31601247, 31675489, 37567409]; bisphenol F [PMID 28628672, 31601247]; bortezomib [PMID 20977926]; cobalt dichloride [PMID 19320972]; copper(II) sulfate [PMID 19549813].
TBCD is affected by coumestrol [PMID 19167446]; decabromodiphenyl ether [PMID 31675489]; dexamethasone [PMID 28628672]; doxorubicin [PMID 29803840]; enzyme inhibitor [PMID 23301498]; fulvestrant [PMID 31601247]; hydralazine [PMID 17183730]; indometacin [PMID 28628672]; ivermectin [PMID 32959892]; methapyrilene [PMID 30157460]; methylmercury chloride [PMID 28001369]; ozone [PMID 32699268, 32845096]; pesticide [PMID 30248838]; sodium arsenite [PMID 29361514, 34032870]; tunicamycin [PMID 22378314]; valproic acid [PMID 17183730, 17963808, 23179753, 25979313, 27188386, 29154799]; volatile organic compound [PMID 32699268].
TBCD is in a complex with RORA.